EC 1.18.1.1: rubredoxin--NAD(+) reductase

Reaction catalysed:
- 2 reduced [rubredoxin] + NAD(+) + H(+) = 2 oxidized [rubredoxin] + NADH
Other names: dihydronicotinamide adenine dinucleotide-rubredoxin reductase; NADH-rubredoxin oxidoreductase; NADH-rubredoxin reductase; reduced nicotinamide adenine dinucleotide-rubredoxin reductase; rubredoxin-NAD reductase; rubredoxin-nicotinamide adenine dinucleotide reductase; rubredoxin reductase
Comments:
- The enzyme from Clostridium acetobutylicum reduces rubredoxin, ferricyanide and dichlorophenolindophenol, but not ferredoxin or flavodoxin.
- The reaction does not occur when NADPH is substituted for NADH.
- Formerly EC 1.6.7.2.
Class: Oxidoreductases (EC 1.-.-.-) > Acting on iron-sulfur proteins as donors (EC 1.18.-.-) > With NAD(+) or NADP(+) as acceptor (EC 1.18.1.-)
Rhea reactions: 2 reduced [rubredoxin] + NAD(+) + H(+) = 2 oxidized [rubredoxin] + NADH (RHEA:18597)
Cofactors recorded on its proteins: FAD (6)
Pathways recorded on its proteins:
- Hydrocarbon metabolism; alkane degradation (5)

Swiss-Prot proteins (6 in 6 organisms):
- Acinetobacter baylyi (strain ATCC 33305 / BD413 / ADP1): rubB (P42454)
- Alcanivorax borkumensis (strain ATCC 700651 / DSM 11573 / NCIMB 13689 / SK2): rubB (Q0VTB0)
- Clostridium acetobutylicum (strain ATCC 824 / DSM 792 / JCM 1419 / IAM 19013 / LMG 5710 / NBRC 13948 / NRRL B-527 / VKM B-1787 / 2291 / W): nroR (Q9AL95)
- Ectopseudomonas oleovorans (Pseudomonas oleovorans): alkT (P17052)
- Pseudomonas aeruginosa (strain ATCC 15692 / DSM 22644 / CIP 104116 / JCM 14847 / LMG 12228 / 1C / PRS 101 / PAO1): alkT (Q9HTK9)
- Pseudomonas putida (Arthrobacter siderocapsulatus): alkT (Q9L4M8)
